Reaction: H2O + Mucin <-> N-Acetylneuraminate + Mucin (SABIO-RK)

Homo sapiens: exo-alpha-sialidase (EC 3.2.1.18), NEU2 (Q9Y3R4). Source: Properties of recombinant human cytosolic sialidase HsNEU2. The enzyme hydrolyzes monomerically dispersed GM1 ganglioside molecules (PMID 14613940).
  - Mucin + H2O => N-Acetylneuraminate + Mucin
Oryctolagus cuniculus: exo-alpha-sialidase (EC 3.2.1.18). Source: Purification and properties of rabbit spermatozoal acrosomal neuraminidase (PMID 66917).
  - Mucin + H2O => N-Acetylneuraminate + Mucin; tissue spermatozoon; rate law Michaelis-Menten; pH 5, 37 °C; concentration(Mucin) 0 to 6e-06 M, concentration(unknown compound) 0.2 mg/ml, Vmax 1.867e-06 mol s^-1 g^-1, Km(Mucin) 1.72e-06 M
Streptococcus sp.: exo-alpha-sialidase (EC 3.2.1.18).
  - H2O + Mucin => N-Acetylneuraminate + Mucin; rate law Michaelis-Menten; pH 5.7; Km(Mucin) 0.00036 M, concentration(Mucin) 0 to 0.0005 M
Streptococcus sp.: exo-alpha-sialidase (EC 3.2.1.18). Source: Streptococcal sialidase. II. Kinetic and immunological studies of sialidase produced by group K streptococcus (PMID 5650066).
  - Mucin + H2O => N-Acetylneuraminate + Mucin; activated by Ca2+; rate law Michaelis-Menten; pH 5.5, 37 °C; Km(Mucin) 0.00017 M, concentration(Mucin) 3e-05 to 0.00025 M, concentration(unknown compound) 0.008334 katal l^-1, concentration(Ca2+) 0.01 M
Also curated for: Streptococcus sp. EC 3.2.1.18 exo-alpha-sialidase (PMID 38208).